Gnat2, Pde6c, Cnga3 mouse PMID:25485757
GO-CAM causal activity model. Organism: Mus musculus.
Gene products: Cnga3, Gnat2, Pde6c

Activities:
1. activity of Gnat2 [PMID 25485757]
   occurs in: retina [PMID 25485757]
   is causally upstream of or within response to light intensity [PMID 25485757]

2. activity of Pde6c [PMID 25485757]
   occurs in: retina [PMID 25485757]
   is causally upstream of or within response to light intensity [PMID 25485757]

3. activity of Cnga3 [PMID 25485757]
   occurs in: retina [PMID 25485757]
   is causally upstream of or within response to light intensity [PMID 25485757]